Organism: Homo sapiens

Steps (the source gives no order; links and order are inferred where one step's product is used by another):

Step 1: Transport
Inputs: Retinoids [cytoplasm]
Outputs: Retinoids [nucleus]
Where:
  Retinoids = any of 9cisRA, tRA
Next: step 2

Step 2: Complex assembly
Inputs: Retinoids [nucleus] + RXR/RAR/HDAC3/NCOR2/SMRT
Outputs: HDAC3 [nucleus] + NCOR2/SMRT [nucleus] + RXR/RAR/Retinoid [nucleus]
Where:
  RXR/RAR/HDAC3/NCOR2/SMRT = complex of RAR (RARA), HDAC3, NCOR2/SMRT, RXR (RXRA)
  RXR/RAR/Retinoid = complex of RAR (RARA) {active}, RXR (RXRA) {active}, Retinoids
Next: step 3

Step 3: Complex assembly
Inputs: RXR/RAR/Retinoid + p/CIP/PCAF/TIF2/GRIP1/SRC1
Outputs: RXR/RAR/p/CIP/PCAF/TIF2/GRIP1/SRC1/Retinoids
Compartment: nucleus
Where:
  p/CIP/PCAF/TIF2/GRIP1/SRC1 = complex of SRC-1 (NCOA1), TIF2 (NCOA2), PCAF (KAT2B), ACTR (NCOA3)
  RXR/RAR/p/CIP/PCAF/TIF2/GRIP1/SRC1/Retinoids = complex of TIF2 (NCOA2), Retinoids, ACTR (NCOA3), RAR (RARA) {active}, PCAF (KAT2B), RXR (RXRA), SRC-1 (NCOA1)
Next: step 4

Step 4: Gene expression
Activated by: RXR/RAR/p/CIP/PCAF/TIF2/GRIP1/SRC1/Retinoids [nucleus]

Members (8): HDAC3, KAT2B, NCOA1, NCOA2, NCOA3, NCOR2, RARA, RXRA

Pathway: nuclear receptors coordinate the activities of chromatin remodeling complexes and coactivators to facilitate initiation of transcription in carcinoma cells
BioCarta (as imported by the Pathway Interaction Database) rarrxrpathway